Organism: Ascaris suum (Pig roundworm) (Ascaris lumbricoides)

Member: Thymidylate synthase, UniProt O96650, EC 2.1.1.45
  dUMP + (6R)-5,10-methylene-5,6,7,8-tetrahydrofolate = 7,8-dihydrofolate + dTMP [RHEA:12104]

Pathway: dTTP biosynthesis (pyrimidine metabolism) in Ascaris suum (Pig roundworm) (Ascaris lumbricoides).
